Pathway: L-arabinose degradation via L-ribulose
Organism: Salmonella gallinarum (strain 287/91 / NCTC 13346)

Class: Carbohydrate degradation

Sub-pathway: D-xylulose 5-phosphate from L-arabinose (bacterial route)
Step 1 of 3: L-arabinose isomerase, gene araA (SG0103), UniProt B5RGD3, EC 5.3.1.4
  beta-L-arabinopyranose = L-ribulose [RHEA:14821]
  Cofactors: Mn(2+)
  Function: Catalyzes the conversion of L-arabinose to L-ribulose.
  Evidence for the pathway: by sequence model
Step 2 of 3: Ribulokinase, gene araB (SG0104), UniProt B5RGD4, EC 2.7.1.16
  D-ribulose + ATP = D-ribulose 5-phosphate + ADP + H(+) [RHEA:17601]
  L-ribulose + ATP = L-ribulose 5-phosphate + ADP + H(+) [RHEA:22072]
  Evidence for the pathway: by sequence model
